Organism: Homo sapiens

Complexes listed under this subunit:
1. [this subunit] x2 [PDB; PDB:4wlj, PDB:3fvu, PDB:4wlh, PDB:3fvx, PDB:4wp0, PDB:3fvs]

Subunit: KYAT1